Pathway figure: Comprehensive evaluation of microRNA-10b in digestive system cancers reveals prognostic implication and signaling pathways associated with tumor progression
Paper: Comprehensive evaluation of microRNA-10b in digestive system cancers reveals prognostic implication and signaling pathways associated with tumor progression. Yi Shen, et al. J Cancer. 2021;12(13):4011-4024. PMC8176240, F6
Candidate Homo sapiens genes, from OCR of the figure and alias matching: SMAD4, STAT3, BAD, CASP9, BRCA2, RAD51, BAX, POLK

Caption: The pancreatic cancer signaling pathway enriched in KEGG. Objects with pentagrams are acting locus by mapped genes.
